Pathway figure: Insights into the Possible Molecular Mechanisms of Resistance to PARP Inhibitors
Paper: Insights into the Possible Molecular Mechanisms of Resistance to PARP Inhibitors. Claudia Piombino, et al. Cancers (Basel). 2022 Jun;14(11):2804. PMC9179506, F1
Automatic matches of the figure's words to Homo sapiens gene names (unchecked): BRCA1, PTEN, PDK1
Automatic matches of the figure's words to Mus musculus gene names (unchecked): Brca1, Pten, Pdk1

Caption: PI3K/AKT pathway is an intracellular signal transduction pathway that promotes cell growth and proliferation in response to extracellular signals. The binding of the ligands such as growth factors to the receptor tyrosine kinases (RTKs) induces dimerization of two RTK monomers, which consequently leads to activation of the intracellular tyrosine kinase domain and auto-phosphorylation by each monomer. The phosphatidylinositol 3-kinase (PI3K), once activated through direct stimulation of the regulatory subunit bound to the activated receptor, converts phosphatidylinositol 4,5-bisphosphate (PIP2) into phosphatidylinositol 3,4,5-triphosphate (PIP3). PIP3 binds the 3-phosphoinositide-dependent protein kinase-1 (PDK1) at the plasma membrane. PDK1 in turn phosphorylates and activates AKT protein. Once activated, AKT via phosphorylation regulates activation or suppression of several proteins involved in cell growth and proliferation. Phosphatase and tensin homolog (PTEN) is the main downregulation protein that can convert PIP3 into PIP2. Although AKT activation promotes BRCA1 expression through phosphorylation, BRCA1 can downregulate AKT activation by different mechanisms, among which are the activation of protein phosphatase 2A (PP2A), which dephosphorylates AKT.
